# TINAG
Organism: Homo sapiens
Identifier: Q9UJW2
Protein name: Tubulointerstitial nephritis antigen

Regulation collected from pathway and interaction resources:
- AR (Androgen receptor) regulates transcription of TINAG [HTRIdb; PMID 20610535]

Intercellular roles and location: adhesion, ecm, intracellular, matrix adhesion, receptor, secreted